# AMOT/MPP5/INADL/LIN7C
Type: complex
Organism: Homo sapiens
Identifier: SIGNOR-C27
Members: MPP5, PATJ, LIN7C

Targets:
AMOT/MPP5/INADL/LIN7C (complex) up-regulates SMAD4 by binding. PMID 9748228
AMOT/MPP5/INADL/LIN7C (complex) down-regulates WWTR1 by binding. PMID 21145499
AMOT/MPP5/INADL/LIN7C (complex) down-regulates YAP1 by binding. PMID 21145499